yxeR-yxxB
Bacillus subtilis 168, DBTBS 4.1

Genes
Genes Synonyms Direction Genome position Function COG ID
yxeR
- 4054354..4055466 COG3192E
yxxB
- 4053454..4054281

 

Operon evidence: Northern blotting (2.4 kb transcript)
Reference: Yoshida K, et al. (2000)
Comments: yxeR and yxxB monocistronic transcripts (1.4 kb and 1.0 kb, respectively) were also detected

Promoters

No Data

Terminator

No Data
